# Bupropion Metabolism (SMP0125320, PW126866)

Organism: Homo sapiens
Category: Metabolite Pathway / Metabolic

## Summary
Bupropion is an anti-depressant and smoking cessation drug taken orally. It is digested in the stomach and intestine where bupropion is transported out of the the intestine through the epithelial cells through an unknown transport. In the blood it travels to the liver where it is transported into the live through an unknown transport protein. Bupropion is not transported by any major hepatic transporters. On the endoplasmic reticulum in the liver, bupropion is metabolized into Hydroxybupropion by the enzyme Cytochrome P450 2B6, threohydrobupropion by the enzyme 11β-HSD1, and erythrohydrobupropion by a carbonyl reductase enzyme. Hydroxybupropion, threohydrobupropion, and erythrohydrobupropion are all active metabolites of bupropion. Threohydrobupropion and erythrohydrobupropion are very similar metabolites with only a different bond in their structure of the compounds. Hydroxybupropion has been shown to have the same affinity for norepinephrine reuptake transporters, but only 50% of the anti-depressant effects of bupropion. Bupropion is also metabolized into the inactive metabolites (2R)-1-(3-chlorophenyl)-2-[(1-hydroxy-2-methylpropan-2-yl)amino]propan-1-one by the enzymes Cytochrome P450 2B6 or Cytochrome P450 3A4; (2R)-2-(tert-butylamino)-1-(3-chlorophenyl)-3-hydroxypropan-1-one by the enzymes Cytochrome P450 2C19, Cytochrome P450 2B6, or Cytochrome P450 2E1; and (2R)-2-(tert-butylamino)-1-(3-chloro-5-hydroxyphenyl)propan-1-one by the enzymes Cytochrome P450 2B6 or Cytochrome P450 2E1. All of these metabolites are transported out of the liver into the blood vessels or bile by unknown transport proteins. The elimination of the metabolites happens mainly in the kidneys where 87% of the dose is renally excreted. 10% of the dose is excreted fecally through bile to the intestines. 0.5% of the dose is excreted as unchanged bupropion.

## Proteins
Cytochrome P450 2B6 (CYP2B6, P20813); Cytochrome P450 3A4 (CYP3A4, P08684); Cytochrome P450 2E1 (CYP2E1, P05181); Corticosteroid 11-beta-dehydrogenase isozyme 1 (HSD11B1, P28845); Carbonyl reductase [NADPH] 1 (CBR1, P16152)

## Compounds and other labels in the diagram
Bupropion; Erythrohydrobupropion; Hydrogen Ion; Hydroxybupropion; NADP; NADPH

## References
PMID 23804523, PMID 30488806, PMID 12909199, PMID 29126136, PMID 11470993, PMID 15190123, PMID 2573390, PMID 11181494, PMID 3460094, PMID 3267210, PMID 11950794, PMID 9732415, PMID 10022751, PMID 9058590, PMID 9918138, PMID 3782137, PMID 1885595